Relations of Homo sapiens GCK in PathBank, through Pathway Commons
The pairs below are inferred automatically from reactions and complexes. Any citations are for those, not for the pair itself.

GCK catalyses a step that follows the step catalysed by ACSS2; ATP5F1A; ATP5F1B; ATP5F1C; ATP5F1D; ATP5F1E; ATP5MC2; ATP5PB; ITPK1; MT-ATP6; NME6; NMNAT2; PIK3CA; PRPS1L1; SLC27A5.
GCK catalyses a step that precedes the step catalysed by AK3; ATP5F1A; ATP5F1B; ATP5F1C; ATP5F1D; ATP5F1E; ATP5MC2; ATP5PB; ISYNA1 [PMID 8325892, 15024000]; ITPK1; MT-ATP6; NME6; PIK3CA; SLC37A4 [PMID 1871135, 7150652, 8325892, 8786021, 9428641, 9493266 and 8 more].